Type: synthetic organic

Targets:
α2A-adrenoceptor [ADRA2A] (agonist, partial agonist; pKd 8.8; human; PMID 8930173)
α2B-adrenoceptor [ADRA2B] (agonist, partial agonist; pKd 8.1; human; PMID 8930173)
α2C-adrenoceptor [ADRA2C] (agonist, partial agonist; pKd 8.9; human; PMID 8930173)

Ligand: [125I]p-iodoclonidine